Pathway figure: Signaling Pathways Related to Oxidative Stress in Diabetic Cardiomyopathy
Paper: Signaling Pathways Related to Oxidative Stress in Diabetic Cardiomyopathy. Meng-ling Peng, et al. Front Endocrinol (Lausanne). 2022;13:907757. PMC9240190, F3
Text mining of the figure suggests these Homo sapiens genes: PPARA, CD36, SIRT3, ULK1, TSC2, TSC1, RHEB
Text mining of the figure suggests these Mus musculus genes: Ppara, It, Cd36, Sirt3, Ulk1, Tsc2, Tsc1, Rheb

Caption: PPARα-related, AMPK/mTOR, and SIRT3/FOXO3a signaling pathways. PPARα-related signaling pathway: The PPARα complex is activated in the diabetic state. PPARα binds to PPREs with its heterodimeric partner RXR, regulating the expression of target genes. This upregulates CD36, inhibits GLUT4 translocation, inhibits the NF-κB signaling pathway, and inhibits Ca2+ uptake. AMPK/mTOR signaling pathway: In the diabetic heart, mitochondrial dysfunction causes a low AMP/ATP ratio, activation of LKB1, and consequent activation of AMPK. AMPK suppresses mTORC1 activation via two pathways. Firstly, AMPK directly phosphorylates and inhibits Raptor; secondly, it activates TSC2, and TSC2 forms a complex with TSC1, which inhibits the activity of Rheb, thereby blocking mTORC1 activation. PI3K/AKT signaling is important in mTORC1 activation because it recruits Rheb and inhibits autophagy by inhibiting AMPK. In addition, ULK1 is another regulator in autophagy, and mTOR inhibits ULK1 activation and autophagy. SIRT3/FOXO3a signaling pathway: SIRT3 regulates autophagy through several mechanisms. First, SIRT3 deacetylates MnSOD. Second, SIRT3 expression is high during cardiomyocyte stress, leading to the deacetylation of FOXO3a, which is translocated to the nucleus where it initiates the transcription of FOXO-dependent antioxidant genes SOD and catalase. PPARα, peroxisome proliferator-activated receptor alpha; PPREs, peroxisome proliferator response elements; RXR, retinoid X receptor; CD36, cluster of differentiation 36; GLUT4, glucose transporter 4; ATP, adenosine triphosphate; AMP, adenosine monophosphate; LKB1, liver kinase B1; AMPK, adenosine monophosphate-activated protein kinase; mTORC1, mechanistic target of rapamycin complex 1; TSC1,2, tuberous sclerosis complex 1,2; Rheb, Ras homolog enriched in brain; Raptor, regulatory-associated protein of mTOR; ULK1, Unc-51-like autophagy-activating kinase 1; PI3K, phosphatidylinositol 3-kinase; PKB/AKT, protein kinase B; SIRT3, Sirtuin 3; FOXO3a, forkhead box O3a; PINK1, PTEN-induced putative kinase protein 1; MFN2, mitofusin 2.
